Pathway figure: Notch, Wnt, and Hedgehog signaling pathways regulate normal and stem cell fate
Paper: Shared signaling pathways in normal and breast cancer stem cells. Gautam K. Malhotra, et al. J Carcinog. 2011;10:38. PMC3263309, F1
Candidate Homo sapiens genes, from OCR of the figure and alias matching: SMO, APC, CTNNB1, MYC, CD44, MAML1, HEY
Candidate Mus musculus genes, from OCR of the figure and alias matching: Smo, Apc, Ctnnb1, Myc, Cd44, Maml1

Caption: Notch, Wnt, and Hedgehog signaling pathways regulate normal and stem cell fate. (a) Notch signaling pathway. Upon binding of Notch ligands (Jag / Delta) to the Notch receptor, the cleaved intracellular domain (NICD) translocates to the nucleus where it binds with co-activators to induce transcription of its target genes. Notch 1 and 3 show higher expression in luminal committed progenitors, whereas Notch4 is expressed in bipotent MaSCs, and significantly downregulated upon luminal and myoepithelial cell differentiation. (b) Wnt signaling pathway. Canonical Wnt signaling occurs through the stabilization and nuclear accumulation of β-catenin. One of the 19 secreted Wnt ligands binds to the frizzled receptor and the LRP co-receptor. This activation recruits the Axin degradation complex to the LRP receptor and away from β-catenin, preventing its degradation. β-catenin is then free to translocate to the nucleus and associate with the transcription factors LCF / LEF and co-activators (e.g., CBP) to initiate transcription of target genes, which are essential for normal mammary gland development and stem cell renewal. (c) Hedgehog signaling. Hedgehog is a secreted ligand that binds to its receptor, Patched (Ptch). When Ptch is activated by Hh binding, its inhibition of the Smoothened (Smo) receptor is relieved, which allows the Smo receptor to localize to the primary cilium. Smo is then able to inhibit the phosphorylation and cleavage of Gli (by GSK3, CK1α, and PKA), which prevents the formation of repressive Gli (GliR) and instead promotes the formation of activated Gli (GliA). GliA then translocates into the nucleus and initiates transcription of target genes, which play a role in stem cell regulation
